MNXR184620: reaction in the MetaNetX namespace

Reaction: Seryl-Seryl-Carrier-Proteins (MNXM1091466) + AMP (MNXM728294) = L-seryl-5'-AMP (MNXM726941) + ACP (MNXM740696)
Not balanced or not checked.
Compounds:
- Seryl-Seryl-Carrier-Proteins (MNXM1091466; seedM:cpd37100), C17H32N4O10PS*2, charge 1, SMILES [*][NH2+][C@@H](COP(=O)([O-])OCC(C)(C)[C@@H](O)C(=O)NCCC(=O)NCCSC(=O)[C@@H]([NH3+])CO)C([*])=O
- AMP (MNXM728294; chebi:456215), C10H12N5O7P, charge -2, SMILES NC1=NC=NC2=C1N=CN2[C@@H]1O[C@H](COP(=O)([O-])[O-])[C@@H](O)[C@H]1O
- L-seryl-5'-AMP (MNXM726941; chebi:61231), C13H18N6O9P, charge -1, SMILES NC1=NC=NC2=C1N=CN2[C@@H]1O[C@H](COP(=O)([O-])OC(=O)[C@@H](N)CO)[C@@H](O)[C@H]1O
- ACP (MNXM740696; seedM:cpd11493)

The same reaction in each source database:
- ModelSEED rxn42453: (L-Seryl)adenylate + ACP = AMP + H+ + Seryl-Seryl-Carrier-Proteins
